Reaction: UDP + H(+) + (-)-menthyl beta-D-glucoside = (-)-menthol + UDP-alpha-D-glucose
Mass and charge balanced.

The same reaction in each source database:
- KEGG: UDP-glucose + (-)-Menthol <=> UDP + (-)-Menthyl O-beta-D-glucoside
- MetaCyc: UDP-alpha-D-glucose + (-)-menthol => (-)-menthyl O-beta-D-glucoside + UDP + H+
- Rhea: (-)-menthol + UDP-alpha-D-glucose = (-)-menthyl beta-D-glucoside + UDP + H(+)
- ModelSEED: UDP-glucose + L-Menthol = UDP + (-)-Menthyl O-beta-D-glucoside
- ModelSEED: L-Menthol + UDP-GLUCOSE = UDP + (-)-Menthyl O-beta-D-glucoside

Names: UDPglucose:(-)-menthol O-beta-D-glucosyltransferase; R02179; UDP-glucose:(-)-menthol O-beta-D-glucosyltransferase; UDPglucose:monoterpenol glucosyltransferase; monoterpenol beta-glucosyltransferase; uridine diphosphoglucose-monoterpenol glucosyltransferase; 2.4.1.127-RXN.c
EC numbers: 2.4.1.127 (monoterpenol beta-glucosyltransferase)
Source identifiers: KEGG R02179, MetaCyc 2.4.1.127-RXN, Rhea 11520, ModelSEED rxn01568, ModelSEED rxn17509
MetaNetX MNXR152028
